Type: chemical
Organism: Homo sapiens

Targets:
[this chemical] down-regulates SMO by chemical inhibition. Other

Regulator: LY2940680
Identifier: CID:49848070